Molecular Pathways: Current Role and Future Directions of the Retinoic Acid Pathway In Cancer Prevention and Treatment
Molecular Pathways: Current Role and Future Directions of the Retinoic Acid Pathway In Cancer Prevention and Treatment. Roisin M. Connolly, et al. Clin Cancer Res. ;19(7):1651-1659. PMC3618522, Figure 2

Under conditions where RARα is functional and the RARβ promoter is not epigenetically silenced, physiological levels of RA can activate RARβ expression. A small number of solid tumors display this phenotype. Under less ideal conditions in which the RARβ promoter is hypoacetylated, pharmacological doses of RA are needed to activate RARβ. In the majority of solid tumor types, the RARβ promoter is methylated and/or the histones are significantly deacetylated. In this case, treatment with pharmacological doses of RA is not sufficient to overcome the repressive effect of epigenetic silencing. Epigenetic-modifying drugs such as DNA methytransferases or histone deacetylase (HDAC) inhibitors are needed to release the epigenetic stress and activate the RARβ gene. NCOR: nuclear receptor co-repressor 1; SMRT silencing mediator for retinoid and thyroid receptors

Automatic matches of the figure's words to Homo sapiens gene names (unchecked): RARA, RARB, PARP1
